Possible Homo sapiens genes, matched automatically to the figure's text: SMAD3, SOX9, ADAMTS5

Caption: Schematic diagram of research ideas.
Paper: Baicalin promotes chondrocyte viability and the synthesis of extracellular matrix through TGF-β/Smad3 pathway in chondrocytes. Pengzhen Wang, et al. Am J Transl Res. 2021;13(9):10908-10921. PMC8507001, F6
Pathway figure: Baicalin promotes chondrocyte viability and the synthesis of extracellular matrix through TGFB/Smad3 pathway in chondrocytes
